dolichyl-phosphate-mannose--protein mannosyltransferase
Rhea reaction RHEA:53396

Enzyme classification: EC 2.4.1.109, dolichyl-phosphate-mannose--protein mannosyltransferase
Equation: a di-trans,poly-cis-dolichyl beta-D-mannosyl phosphate + L-threonyl-[protein] = 3-O-(alpha-D-mannosyl)-L-threonyl-[protein] + a di-trans,poly-cis-dolichyl phosphate + H(+)
Left side:
- a di-trans,poly-cis-dolichyl beta-D-mannosyl phosphate: POLYMER:19501; formula C26H46O9P(C5H8)n-1, charge (-1)(0)n-1; polymer of CHEBI:58211
- L-threonyl-[protein]: GENERIC:11060; reactive part L-threonine residue (CHEBI:30013)
Right side:
- 3-O-(alpha-D-mannosyl)-L-threonyl-[protein]: GENERIC:13547; reactive part O-(alpha-D-mannosyl)-L-threonine residue (CHEBI:137323)
- a di-trans,poly-cis-dolichyl phosphate: POLYMER:19498; formula C20H35O4P(C5H8)n-1, charge (-2)(0)n-1; polymer of CHEBI:57683
- H(+) [hydron]: CHEBI:15378; formula H, charge 1; SMILES [H+]
Status: approved, chemically balanced.
Cross-references: MetaCyc 2.4.1.109-RXN; KEGG R11399

Enzymes curated in Swiss-Prot (44 proteins, 13 organisms):
- Danio rerio (Zebrafish) (Brachydanio rerio): pomt2, Protein O-mannosyl-transferase 2 (F1Q8R9; experimental; PMID:20466645); pomt1, Protein O-mannosyl-transferase 1 (F1QF89; experimental; PMID:20466645)
- Homo sapiens (Human): TMTC4, Protein O-mannosyl-transferase TMTC4 (Q5T4D3; physiological direction left-to-right; experimental; PMID:28973932); TMTC3, Protein O-mannosyl-transferase TMTC3 (Q6ZXV5; physiological direction left-to-right; experimental; PMID:28973932); TMTC1, Protein O-mannosyl-transferase TMTC1 (Q8IUR5; physiological direction left-to-right; experimental; PMID:28973932); TMTC2, Protein O-mannosyl-transferase TMTC2 (Q8N394; physiological direction left-to-right; experimental; PMID:28973932); TMEM260, Protein O-mannosyl-transferase TMEM260 (Q9NX78; physiological direction left-to-right; experimental; PMID:37186866); POMT2, Protein O-mannosyl-transferase 2 (Q9UKY4; experimental; PMID:14699049, PMID:28512129); POMT1, Protein O-mannosyl-transferase 1 (Q9Y6A1; experimental; PMID:14699049, PMID:28512129)
- Saccharomyces cerevisiae (strain ATCC 204508 / S288c) (Baker's yeast): PMT2, Dolichyl-phosphate-mannose--protein mannosyltransferase 2 (P31382; experimental; PMID:8543034); PMT1, Dolichyl-phosphate-mannose--protein mannosyltransferase 1 (P33775; experimental; PMID:10764776, PMID:8367478); PMT6, Dolichyl-phosphate-mannose--protein mannosyltransferase 6 (P42934; curator inference; PMID:18182384, PMID:9184828); PMT4, Dolichyl-phosphate-mannose--protein mannosyltransferase 4 (P46971; experimental; PMID:17470820); PMT3, Dolichyl-phosphate-mannose--protein mannosyltransferase 3 (P47190; by similarity); PMT5, Dolichyl-phosphate-mannose--protein mannosyltransferase 5 (P52867; by similarity); PMT7, Probable dolichyl-phosphate-mannose--protein mannosyltransferase 7 (Q06644; by similarity)
- Aspergillus fumigatus (strain ATCC MYA-4609 / CBS 101355 / FGSC A1100 / Af293) (Neosartorya fumigata): pmt4, Dolichyl-phosphate-mannose--protein mannosyltransferase 4 (Q4WCG5; curator inference; PMID:20398215)
- Caenorhabditis elegans: F38B6.6, Protein O-mannosyl-transferase F38B6.6 (Q20144; by similarity)
- Candida albicans (strain SC5314 / ATCC MYA-2876) (Yeast): PMT1, Dolichyl-phosphate-mannose--protein mannosyltransferase 1 (O74189; curator inference; PMID:15659169); PMT4, Dolichyl-phosphate-mannose--protein mannosyltransferase 4 (Q59X23; curator inference; PMID:15659169); PMT6, Dolichyl-phosphate-mannose--protein mannosyltransferase 6 (Q5A688; by similarity); PMT5, Dolichyl-phosphate-mannose--protein mannosyltransferase 5 (Q5ACU3; curator inference; PMID:15659169); PMT2, Dolichyl-phosphate-mannose--protein mannosyltransferase 2 (Q5ADM9; curator inference; PMID:15659169)
- Dictyostelium discoideum (Social amoeba): DDB_G0275853, Protein O-mannosyl-transferase tmem260 (Q8MXQ3; physiological direction left-to-right; by similarity)
- Drosophila melanogaster (Fruit fly): Tmtc3, Protein O-mannosyl-transferase Tmtc3 (Q7K4B6; by similarity); Tmtc2, Protein O-mannosyl-transferase Tmtc2 (Q9V3X5; by similarity); Tmtc4, Protein O-mannosyl-transferase Tmtc4 (Q9VF81; by similarity); Tmtc1, Protein O-mannosyl-transferase Tmtc1 (Q9VQE9; by similarity); rt, Protein O-mannosyltransferase 1 (Q9VTK2); tw, Protein O-mannosyl-transferase 2 (Q9W5D4)
- Drosophila pseudoobscura pseudoobscura (Fruit fly): tw, Protein O-mannosyl-transferase 2 (Q29IL2; curator inference); rt, Protein O-mannosyltransferase 1 (Q2LZ62; curator inference)
- Mus musculus (Mouse): Tmtc1, Protein O-mannosyl-transferase TMTC1 (Q3UV71; by similarity); Tmtc2, Protein O-mannosyl-transferase TMTC2 (Q56A06; by similarity); Tmtc4, Protein O-mannosyl-transferase TMTC4 (Q8BG19; by similarity); Pomt2, Protein O-mannosyl-transferase 2 (Q8BGQ4); Tmem260, Protein O-mannosyl-transferase TMEM260 (Q8BMD6; physiological direction left-to-right; by similarity); Tmtc3, Protein O-mannosyl-transferase TMTC3 (Q8BRH0; by similarity); Pomt1, Protein O-mannosyl-transferase 1 (Q8R2R1; by similarity)
- Rattus norvegicus (Rat): Pomt1, Protein O-mannosyl-transferase 1 (Q99PR0; by similarity)
- Schizosaccharomyces pombe (strain 972 / ATCC 24843) (Fission yeast): ogm1, Dolichyl-phosphate-mannose--protein mannosyltransferase 1 (O13898; curator inference; PMID:15809069, PMID:15948957); ogm4, Dolichyl-phosphate-mannose--protein mannosyltransferase 4 (O42933; curator inference; PMID:15809069, PMID:15948957); ogm2, Dolichyl-phosphate-mannose--protein mannosyltransferase 2 (Q9C100; curator inference; PMID:15948957)
- Xenopus laevis (African clawed frog): tmtc2, Protein O-mannosyl-transferase tmtc2 (Q6DCD5; by similarity)

Literature: PMID:10764776, PMID:15659169, PMID:14699049, PMID:9184828, PMID:17470820, PMID:23434682, PMID:8543034, PMID:18182384, PMID:8367478
